glyphosate degradation II (MetaCyc pathway; reactions matched in BKMS-react)

1. glyphosate + dioxygen + H2O = (aminomethyl)phosphonate + glyoxylate + hydrogen peroxide
   enzyme: glycine oxidase (EC 1.4.3.19) [Bacillus subtilis subsp. subtilis str. 168 thiO]
   note: natural substrates
   ids: MetaCyc RXN-17951
Gene names in square brackets are Swiss-Prot proteins with that EC number.